Disease: Beta-ureidopropionase deficiency
KEGG disease H00200
Category: Inherited metabolic disorder

Deficiency of beta-ureidopropionase which catalyzes the biosynthesis of beta-alanine and the last step in pyrimidine degradation is an autosomal recessive condition associated with neurological and developmental problems.

## Genes
UPB1 (beta-ureidopropionase 1)

## Pathways
Pyrimidine metabolism (hsa00240)
beta-Alanine metabolism (hsa00410)
Drug metabolism - other enzymes (hsa00983)

## Classification
Human diseases in ICD-11 classification > 05 Endocrine, nutritional or metabolic diseases > Metabolic disorders > Inborn errors of metabolism > 5C55  Inborn errors of purine, pyrimidine or nucleotide metabolism

## Cross-references
ICD-11: 5C55.1
MeSH: C563210
OMIM: 606673

## References
Yaplito-Lee J et al. Beta-ureidopropionase deficiency presenting with congenital anomalies of the urogenital and colorectal systems. Mol Genet Metab 93:190-4 (2008) doi:10.1016/j.ymgme.2007.09.009
Assmann B et al. Clinical findings and a therapeutic trial in the first patient with beta-ureidopropionase deficiency. Neuropediatrics 37:20-5 (2006) doi:10.1055/s-2006-923933
Nyhan WL. Disorders of purine and pyrimidine metabolism. Mol Genet Metab 86:25-33 (2005) doi:10.1016/j.ymgme.2005.07.027
